# (Gal)2 (GlcNAc)4 (Man)3 (Neu5Ac)2
KEGG glycan G00207

[Properties]
- Mass: 2224
- Composition: (Gal)2 (GlcNAc)4 (Man)3 (Neu5Ac)2

[References]
- Spellman MW et al. Carbohydrate structures of human tissue plasminogen activator expressed in Chinese hamster ovary cells. J Biol Chem 264:14100-11 (1989) PMID:2503511
- Inoue S et al. Isolation and structures of glycoprotein-derived free sialooligosaccharides from the unfertilized eggs of Tribolodon hakonensis, a dace. Intracellular accumulation of a novel class of biantennary disialooligosaccharides. J Biol Chem 264:18520-6 (1989) PMID:2808387
- Garner B et al. Structural elucidation of the N- and O-glycans of human apolipoprotein(a): role of o-glycans in conferring protease resistance. J Biol Chem 276:22200-8 (2001) PMID:11294842
- Saba JA et al. A study of immunoglobulin G glycosylation in monoclonal and polyclonal species by electrospray and matrix-assisted laser desorption/ionization mass spectrometry. Anal Biochem 305:16-31 (2002) PMID:12018942
